O-Ureido-L-serine
KEGG compound C20639
Also called: (2S)-2-Amino-3-[(carbamoylamino)oxy]propanoate; (2S)-2-Amino-3-(carbamoylamino)oxypropanoic acid

Properties
  Formula: C4H9N3O4
  Exact mass: 163.0593
  Mol weight: 163.132

Reactions
  O-Acetyl-L-serine + Hydroxyurea <=> O-Ureido-L-serine + Acetate (R10461, EC 2.6.99.3)
  O-Ureido-L-serine <=> O-Ureido-D-serine (R10488, EC 5.1.1.19)

Pathways
  Biosynthesis of various antibiotics (map00998)
  Metabolic pathways (map01100)
  Biosynthesis of secondary metabolites (map01110)

Modules
  Cycloserine biosynthesis, arginine/serine => cycloserine (M00785)

Cross-references
  PubChem: 172232363
